Hipk4 (MGI:MGI:2685008)
Organism: Mus musculus
Type: Gene Ontology causal activity model

Annotated activities:
- Hipk4 has histone kinase activity; causally upstream of or within obsolete histone modification [direct assay: PMID 18022393]
- Hipk4 acts causally upstream of or within peptidyl-serine phosphorylation (input Trp53) [direct assay: PMID 18022393]
- Hipk4 acts causally upstream of or within protein phosphorylation (input Mbp) [direct assay: PMID 18022393]
- Hipk4 acts causally upstream of or within protein autophosphorylation [direct assay: PMID 18022393]
- Hipk4 acts causally upstream of or within regulation of signal transduction by p53 class mediator [direct assay: PMID 18022393]
- Hipk4 has protein kinase activity [direct assay: PMID 18022393]
Other statements:
- Hipk4 (located in cytoplasm) [direct assay: PMID 18022393]
- Hipk4 (located in nucleus) [direct assay: PMID 18022393]